Defective translocation of RB1 mutants to the nucleus

Organism: Homo sapiens
Source: Reactome R-HSA-9661070

Part of: Aberrant regulation of mitotic G1/S transition in cancer due to RB1 defects

This pathway describes impaired nuclear localization of RB1 mutants that lack the nuclear localization signal (NLS) (Zacksenhaus et al. 1993, Bremner et al. 1997).
PMID: 9326321, 8336704

Steps:

(1) Defective RB1 does not translocate to the nucleus
Amino acid residues 860-876 in the C-terminal part of RB1 constitute a bipartite nuclear localization signal (NLS). An NLS deletion mutant of RB1, generated by directed mutagenesis, shows impaired nuclear localization (Zacksenhaus et al. 1993). RB1 R830_G887 mutant (also known as RB1 delEx24-25), reported in low-penetrance familial retinoblastoma, similarly lacks the NLS and shows primarily cytosolic localization (Bremner et al. 1997). Many loss-of-function mutations in RB1, such as nonsense and frameshift mutations, lead to premature termination of translation and formation of truncated proteins that lack the NLS. Although the subcellular localization has not been examined for these mutants, it is expected for their translocation to the nucleus to be impaired and for them to predominantly localize to the cytosol.
The RB1 nonsense and frameshift mutants reported in cancer that are listed below have been annotated as candidate mutants for impaired translocation to the nucleus based on the absence of the NLS. Please note that some of these nonsense mutants lack more than 90% of their amino acid sequence and are likely to be null mutants, with no protein detectable. Even frameshift mutations that happen close to the 3’ end of the RB1 gene have been shown to produce mRNAs that are prone to nonsense-mediated decay (Mitter et al. 2009).
These are the nonsense mutants annotated as candidates for impaired translocation to the nucleus:
RB1 K4*
RB1 Q35*
RB1 E48*
RB1 E54*
RB1 K63*
RB1 E72*
RB1 W75*
RB1 W78*
RB1 E79*
RB1 K80*
RB1 G86*
RB1 K95*
RB1 K96*
RB1 E97*
RB1 W99*
RB1 G100*
RB1 S114*
RB1 Q121*
RB1 E125*
RB1 E137*
RB1 S149*
RB1 L158*
RB1 E166*
RB1 Q176*
RB1 E184*
RB1 W195*
RB1 L199*
RB1 L206*
RB1 E209*
RB1 S215*
RB1 Q217*
RB1 C221*
RB1 S230*
RB1 K240*
RB1 R251*
RB1 R255*
RB1 Q257*
RB1 Q266*
RB1 E275*
RB1 E280*
RB1 E282*
RB1 K289*
RB1 G304*
RB1 G310*
RB1 E313*
RB1 E315*
RB1 R320*
RB1 E322*
RB1 E323*
RB1 K329*
RB1 L335*
RB1 Q344*
RB1 E364*
RB1 Q384*
RB1 L389*
RB1 S391*
RB1 Q395*
RB1 S397*
RB1 K412*
RB1 K429*
RB1 G435*
RB1 Q436*
RB1 E440*
RB1 S443*
RB1 Q444*
RB1 R445*
RB1 Y446*
RB1 Y454*
RB1 R455*
RB1 S463*
RB1 E464*
RB1 E465*
RB1 R467*
RB1 Q471*
RB1 C489*
RB1 E492*
RB1 Y498*
RB1 Q504*
RB1 L512*
RB1 W516*
RB1 L523*
RB1 E533*
RB1 E539*
RB1 R544*
RB1 L550*
RB1 E551*
RB1 R552*
RB1 R556*
RB1 W563*
RB1 S565*
RB1 S567*
RB1 S576*
RB1 E580*
RB1 G581*
RB1 Q597*
RB1 Y606*
RB1 K615*
RB1 S618*
RB1 Q631*
RB1 S634*
RB1 Q637*
RB1 Q639*
RB1 S648*
RB1 K652*
RB1 Y655*
RB1 E672*
RB1 E675*
RB1 E677*
RB1 W681*
RB1 Q685*
RB1 Q689*
RB1 E691*
RB1 E693*
RB1 Q702*
RB1 Y709*
RB1 K715*
RB1 K720*
RB1 Y728*
RB1 Q736*
RB1 E737*
RB1 K745*
RB1 E747*
RB1 E748*
RB1 Y749*
RB1 Y756*
RB1 S758*
RB1 Q762*
RB1 R763*
RB1 K765*
RB1 Q770*
RB1 L779*
RB1 R787*
RB1 Y790*
RB1 K791*
RB1 G801*
RB1 S807*
RB1 E817*
RB1 S829*
RB1 L832*
RB1 S834*
RB1 E837*
RB1 S838*
RB1 E843*
RB1 Q846*
RB1 Q850*
These are the frameshift mutants annotated as candidates for impaired translocation to the nucleus:
RB1 R7Efs*58
RB1 R7Pfs*24
RB1 T9Rfs*56
RB1 A11Rfs*20
RB1 A15Pfs*3
RB1 A17Pfs*3
RB1 P28Lfs*37
RB1 D32Tfs*33
RB1 P39Rfs*26
RB1 P39Sfs*10
RB1 L44Rfs*4
RB1 T58Yfs*52
RB1 C61Vfs*4
RB1 K63Rfs*38
RB1 I66Dfs*44
RB1 I66Yfs*11
RB1 R71Efs*39
RB1 E72Vfs*34
RB1 R73Sfs*36
RB1 A74Efs*4
RB1 L76*
RB1 T77Lfs*34
RB1 E97Gfs*13
RB1 E97Nfs*14
RB1 W99Lfs*11
RB1 W99Yfs*5
RB1 G100Efs*11
RB1 C102Yfs*7
RB1 F104Lfs*7
RB1 E112Dfs*6
RB1 T116Lfs*8
RB1 N123Tfs*2
RB1 I124*
RB1 I124Rfs*6
RB1 E125Kfs*11
RB1 N133*
RB1 N133Tfs*3
RB1 L134*
RB1 L135Tfs*5
RB1 E137Rfs*3
RB1 T140Nfs*6
RB1 K143Mfs*19
RB1 D145Ifs*8
RB1 M148Hfs*9
RB1 M148Ifs*8
RB1 M148Vfs*8
RB1 R150Kfs*7
RB1 D156Mfs*19
RB1 D156Vfs*19
RB1 L158Mfs*19
RB1 Y173Ffs*11
RB1 S182Ifs*3
RB1 S182Yfs*2
RB1 N186Ifs*6
RB1 S194Ffs*7
RB1 W195*
RB1 L199Ffs*4
RB1 L199Yfs*2
RB1 Q207Tfs*5
RB1 E209Vfs*3
RB1 D224Afs*40
RB1 P232Rfs*4
RB1 Y239Lfs*25
RB1 S249Ffs*22
RB1 P250Afs*16
RB1 P250Sfs*20
RB1 P253Gfs*5
RB1 N258Efs*11
RB1 Q266Hfs*2
RB1 N269*
RB1 L277Pfs*9
RB1 C278*
RB1 H281Qfs*6
RB1 H281Sfs*2
RB1 E287Rfs*2
RB1 N290Kfs*20
RB1 V291Ifs*9
RB1 F299Lfs*4
RB1 G310Dfs*22
RB1 L317*
RB1 S318*
RB1 S318Nfs*13
RB1 R320Dfs*12
RB1 E323Kfs*9
RB1 I324Mfs*17
RB1 L326*
RB1 N328*
RB1 N328Ifs*4
RB1 A333Ffs*13
RB1 R334*
RB1 L337Wfs*12
RB1 D340Yfs*5
RB1 L343Sfs*3
RB1 D346Rfs*4
RB1 D346Vfs*17
RB1 S360Pfs*2
RB1 N367*
RB1 P370Lfs*10
RB1 Q383Nfs*3
RB1 Q384Tfs*11
RB1 L385*
RB1 M386Ifs*11
RB1 L389Ffs*3
RB1 Q395Pfs*11
RB1 N406Kfs*4
RB1 E413Kfs*4
RB1 S414Kfs*14
RB1 I415Nfs*13
RB1 K417Wfs*23
RB1 R418Sfs*9
RB1 V419*
RB1 C438Vfs*19
RB1 G442Dfs*15
RB1 G449Efs*8
RB1 V450Sfs*13
RB1 Y453*
RB1 M460Ifs*3
RB1 N472Ifs*6
RB1 L477Mfs*17
RB1 D479Efs*16
RB1 D479Vfs*14
RB1 N480Kfs*13
RB1 F482Sfs*10
RB1 H483Ifs*12
RB1 H483Sfs*10
RB1 H483Yfs*9
RB1 M484Vfs*8
RB1 L486Ifs*6
RB1 C489Lfs*5
RB1 E492Lfs*4
RB1 T497Hfs*22
RB1 T502Nfs*17
RB1 F514Pfs*8
RB1 N522Ifs*2
RB1 K524Rfs*28
RB1 A525Pfs*7
RB1 Y529Lfs*26
RB1 Y529Tfs*3
RB1 I532Nfs*57
RB1 K537Nfs*14
RB1 G540Afs*3
RB1 L542Kfs*11
RB1 K548Nfs*3
RB1 C553Vfs*58
RB1 C553Wfs*53
RB1 A562Hfs*49
RB1 L564Sfs*47
RB1 S565*
RB1 D571Lfs*41
RB1 K574*
RB1 S576Rfs*34
RB1 K577Rfs*34
RB1 R579Qfs*29
RB1 D584Nfs*2
RB1 S588Ffs*6
RB1 N593Sfs*5
RB1 N593Tfs*11
RB1 P595Lfs*16
RB1 Y606Lfs*47
RB1 P609Cfs*43
RB1 R611Lfs*43
RB1 G617Rfs*36
RB1 N623Qfs*15
RB1 N627Mfs*16
RB1 A635Gfs*6
RB1 P641Afs*12
RB1 L647Ffs*5
RB1 S648Tfs*4
RB1 L649Ffs*11
RB1 F650Lfs*5
RB1 Y651Ifs*7
RB1 V654Cfs*4
RB1 V654Sfs*14
RB1 Y655Ifs*3
RB1 Y655Lfs*13
RB1 Y655Lfs*4
RB1 Y659Ifs*4
RB1 R661*
RB1 T664Nfs*4
RB1 C666*
RB1 L670Cfs*7
RB1 L676Ffs*16
RB1 E677Dfs*19
RB1 I679*
RB1 E693Nfs*3
RB1 M695Rfs*10
RB1 D697Qfs*23
RB1 R698Afs*22
RB1 I723Nfs*28
RB1 T726Nfs*25
RB1 P732Lfs*12
RB1 K740Tfs*10
RB1 L743*
RB1 E747Gfs*3
RB1 E748Dfs*6
RB1 V754Sfs*4
RB1 M761Nfs*21
RB1 I768Cfs*23
RB1 L769Cfs*41
RB1 Y771Cfs*23
RB1 Y771Lfs*24
RB1 R775Gfs*35
RB1 P777Lfs*33
RB1 L797*
RB1 L797Ffs*14
RB1 L797Ffs*18
RB1 R798Qfs*4
RB1 R798Tfs*17
RB1 I799Ffs*11
RB1 N803Tfs*7
RB1 I806Lfs*10
RB1 P808Kfs*12
RB1 L809Rfs*17
RB1 Y813Kfs*12
RB1 Y813Qfs*10
RB1 S816Qfs*10
RB1 P822Qfs*4
RB1 M825*
RB1 M825Ifs*13
RB1 R828Kfs*10
RB1 L832Ffs*5
RB1 E837Dfs*12
RB1 S842*
RB1 K844Sfs*5
RB1 N854*
RB1 D856Efs*17
Failed reaction: it does not take place, and no products form. Normal inputs: RB1 mutants (localization)
Takes place in: cytosol
Where:
  RB1 mutants (localization) = any of RB1 delEx24-25, RB1 Q217*, RB1 R251*, RB1 R320*, RB1 Q344*, RB1 Q395*, RB1 R445*, RB1 R455*, RB1 R552*, RB1 R556*, RB1 R787*, RB1 E48*, RB1 E54*, RB1 E72*, RB1 K4*, RB1 K63*, RB1 Q35*, RB1 W75*, RB1 W78*, RB1 E125*, RB1 E137*, RB1 E166*, RB1 E184*, RB1 E209*, RB1 E79*, RB1 E97*, RB1 G100*, RB1 G86*, RB1 K80*, RB1 K95*, RB1 K96*, RB1 Q121*, RB1 Q176*, RB1 S114*, RB1 S149*, RB1 W99*, RB1 L158*, RB1 L199*, RB1 L206*, RB1 S215*, RB1 S230*, RB1 E275*, RB1 E280*, RB1 E282*, RB1 Q257*, RB1 Q266*, RB1 Q384*, RB1 K240*, RB1 R255*, RB1 K289*, RB1 K329*, RB1 E313*, RB1 E315*, RB1 E322*, RB1 E323*, RB1 E364*, RB1 G304*, RB1 G310*, RB1 L335*, RB1 L389*, RB1 L512*, RB1 L523*, RB1 L550*, RB1 L779*, RB1 L832*, RB1 R467*, RB1 S391*, RB1 S397*, RB1 S443*, RB1 S463*, RB1 S567*, RB1 S576*, RB1 S618*, RB1 S634*, RB1 S648*, RB1 S758*, RB1 S807*, RB1 S829*, RB1 S834*, RB1 S838*, RB1 K412*, RB1 K429*, RB1 K615*, RB1 K652*, RB1 K715*, RB1 K720*, RB1 K745*, RB1 K765*, RB1 K791*, RB1 G435*, RB1 G581*, RB1 G801*, RB1 Q436*, RB1 Q444*, RB1 Q471*, RB1 Q504*, RB1 Q597*, RB1 Q631*, RB1 Q637*, RB1 Q639*, RB1 Q685*, RB1 Q689*, RB1 Q702*, RB1 Q736*, RB1 Q762*, RB1 Q770*, RB1 Q846*, RB1 Q850*, RB1 E440*, RB1 E464*, RB1 E465*, RB1 E492*, RB1 E533*, RB1 E539*, RB1 E551*, RB1 E580*, RB1 E672*, RB1 E675*, RB1 E677*, RB1 E691*, RB1 E693*, RB1 E737*, RB1 E747*, RB1 E748*, RB1 E817*, RB1 E837*, RB1 E843*, RB1 Y446*, RB1 Y454*, RB1 Y498*, RB1 Y606*, RB1 Y655*, RB1 Y709*, RB1 Y728*, RB1 Y749*, RB1 Y756*, RB1 Y790*, RB1 C489*, RB1 W516*, RB1 W563*, RB1 W681*, RB1 R544*, RB1 R763*, RB1 A11Rfs*20, RB1 A15Pfs*3, RB1 A17Pfs*3, RB1 A333Ffs*13, RB1 A525Pfs*7, RB1 A562Hfs*49, RB1 A635Gfs*6, RB1 A74Efs*4, RB1 C102Yfs*7, RB1 C278*, RB1 C438Vfs*19, RB1 C489Lfs*5, RB1 C553Vfs*58, RB1 C553Wfs*53, RB1 C61Vfs*4, RB1 C666*, RB1 D145Ifs*8, RB1 D156Mfs*19, RB1 D156Vfs*19, RB1 D224Afs*40, RB1 D32Tfs*33, RB1 D340Yfs*5, RB1 D346Rfs*4, RB1 D346Vfs*17, RB1 D479Efs*16, RB1 D479Vfs*14, RB1 D571Lfs*41, RB1 D584Nfs*2, RB1 D697Qfs*23, RB1 D856Efs*17, RB1 E112Dfs*6, RB1 E125Kfs*11, RB1 E137Rfs*3, RB1 E209Vfs*3, RB1 E287Rfs*2, RB1 E323Kfs*9, RB1 E413Kfs*4, RB1 E492Lfs*4, RB1 E677Dfs*19, RB1 E693Nfs*3, RB1 E72Vfs*34, RB1 E747Gfs*3, RB1 E748Dfs*6, RB1 E837Dfs*12, RB1 E97Gfs*13, RB1 E97Nfs*14, RB1 F104Lfs*7, RB1 F299Lfs*4, RB1 F482Sfs*10, RB1 F514Pfs*8, RB1 F650Lfs*5, RB1 G100Efs*11, RB1 G310Dfs*22, RB1 G442Dfs*15, RB1 G449Efs*8, RB1 G540Afs*3, RB1 G617Rfs*36, RB1 H281Qfs*6, RB1 H281Sfs*2, RB1 H483Ifs*12, RB1 H483Sfs*10, RB1 H483Yfs*9, RB1 I124*, RB1 I124Rfs*6, RB1 I324Mfs*17, RB1 I415Nfs*13, RB1 I532Nfs*57, RB1 I66Dfs*44, RB1 I66Yfs*11, RB1 I679*, RB1 I723Nfs*28, RB1 I768Cfs*23, RB1 I799Ffs*11, RB1 I806Lfs*10, RB1 K143Mfs*19, RB1 K417Wfs*23, RB1 K524Rfs*28, RB1 K537Nfs*14, RB1 K548Nfs*3, RB1 K574*, RB1 K577Rfs*34, RB1 K63Rfs*38, RB1 K740Tfs*10, RB1 K844Sfs*5, RB1 L134*, RB1 L135Tfs*5, RB1 L158Mfs*19, RB1 L199Ffs*4, RB1 L199Yfs*2, RB1 L277Pfs*9, RB1 L317*, RB1 L326*, RB1 L337Wfs*12, RB1 L343Sfs*3, RB1 L385*, RB1 L389Ffs*3, RB1 L44Rfs*4, RB1 L477Mfs*17, RB1 L486Ifs*6, RB1 L542Kfs*11, RB1 L564Sfs*47, RB1 L647Ffs*5, RB1 L649Ffs*11, RB1 L670Cfs*7, RB1 L676Ffs*16, RB1 L743*, RB1 L76*, RB1 L769Cfs*41, RB1 L797*, RB1 L797Ffs*14, RB1 L797Ffs*18, RB1 L809Rfs*17, RB1 L832Ffs*5, RB1 M148Hfs*9, RB1 M148Ifs*8, RB1 M148Vfs*8, RB1 M386Ifs*11, RB1 M460Ifs*3, RB1 M484Vfs*8, RB1 M695Rfs*10, RB1 M761Nfs*21, RB1 M825*, RB1 M825Ifs*13, RB1 N123Tfs*2, RB1 N133*, RB1 N133Tfs*3, RB1 N186Ifs*6, RB1 N258Efs*11, RB1 N269*, RB1 N290Kfs*20, RB1 N328*, RB1 N328Ifs*4, RB1 N367*, RB1 N406Kfs*4, RB1 N472Ifs*6, RB1 N480Kfs*13, RB1 N522Ifs*2, RB1 N593Sfs*5, RB1 N593Tfs*11, RB1 N623Qfs*15, RB1 N627Mfs*16, RB1 N803Tfs*7, RB1 N854*, RB1 P232Rfs*4, RB1 P250Afs*16, RB1 P250Sfs*20, RB1 P253Gfs*5, RB1 P28Lfs*37, RB1 P370Lfs*10, RB1 P39Rfs*26, RB1 P39Sfs*10, RB1 P595Lfs*16, RB1 P609Cfs*43, RB1 P641Afs*12, RB1 P732Lfs*12, RB1 P777Lfs*33, RB1 P808Kfs*12, RB1 P822Qfs*4, RB1 Q207Tfs*5, RB1 Q266Hfs*2, RB1 Q383Nfs*3, RB1 Q384Tfs*11, RB1 Q395Pfs*11, RB1 R150Kfs*7, RB1 R320Dfs*12, RB1 R334*, RB1 R418Sfs*9, RB1 R579Qfs*29, RB1 R611Lfs*43, RB1 R661*, RB1 R698Afs*22, RB1 R71Efs*39, RB1 R73Sfs*36, RB1 R775Gfs*35, RB1 R798Qfs*4, RB1 R798Tfs*17, RB1 R7Efs*58, RB1 R828Kfs*10, RB1 S182Ifs*3, RB1 S182Yfs*2, RB1 S194Ffs*7, RB1 S249Ffs*22, RB1 S318*, RB1 S318Nfs*13, RB1 S360Pfs*2, RB1 S414Kfs*14, RB1 S565*, RB1 S576Rfs*34, RB1 S588Ffs*6, RB1 S648Tfs*4, RB1 S816Qfs*10, RB1 S842*, RB1 T116Lfs*8, RB1 T140Nfs*6, RB1 T497Hfs*22, RB1 T502Nfs*17, RB1 T58Yfs*52, RB1 T664Nfs*4, RB1 T726Nfs*25, RB1 T77Lfs*34, RB1 T9Rfs*56, RB1 V291Ifs*9, RB1 V419*, RB1 V450Sfs*13, RB1 V654Cfs*4, RB1 V654Sfs*14, RB1 V754Sfs*4, RB1 W99Lfs*11, RB1 W99Yfs*5, RB1 Y173Ffs*11, RB1 Y239Lfs*25, RB1 Y453*, RB1 Y529Lfs*26, RB1 Y529Tfs*3, RB1 Y606Lfs*47, RB1 Y651Ifs*7, RB1 Y655Ifs*3, RB1 Y655Lfs*13, RB1 Y655Lfs*4, RB1 Y659Ifs*4, RB1 Y771Cfs*23, RB1 Y771Lfs*24, RB1 Y813Kfs*12, RB1 Y813Qfs*10, RB1 R7Pfs*24, RB1 W195*
  RB1 delEx24-25: with Deletion of residues 830 to 887
  RB1 A11Rfs*20: with Replacement of residues 11 to 29 by RHRRRCRRGTPGTAAAAPS
  RB1 A15Pfs*3: with Replacement of residues 15 to 16 by PS
  RB1 A17Pfs*3: with Replacement of residues 17 to 18 by PS
  RB1 A333Ffs*13: with Replacement of residues 333 to 344 by FWIMIKLFRLIL
  RB1 A525Pfs*7: with Replacement of residues 525 to 530 by PLIFTK
  RB1 A562Hfs*49: with Replacement of residues 562 to 609 by HGSQIHLYLILLNNQRTEKDQLITLNLLVLLIFLSRIITLQQICIFLL
  RB1 A635Gfs*6: with Replacement of residues 635 to 639 by GPRSH
  RB1 A74Efs*4: with Replacement of residues 74 to 76 by ELG
  RB1 C102Yfs*7: with Replacement of residues 102 to 107 by YLYCSS
  RB1 C438Vfs*19: with Replacement of residues 438 to 455 by VSKLDHSDTNLEFACITE
  RB1 C489Lfs*5: with Replacement of residues 489 to 492 by LSHGF
  RB1 C553Vfs*58: with Replacement of residues 553 to 609 by VNIESWNPLHGSQIHLYLILLNNQRTEKDQLITLNLLVLLIFLSRIITLQQICIFLL
  RB1 C553Wfs*53: with Replacement of residues 553 to 604 by WNPLHGSQIHLYLILLNNQRTEKDQLITLNLLVLLIFLSRIITLQQICIFLL
  RB1 C61Vfs*4: with Replacement of residues 61 to 63 by VRN
  RB1 D145Ifs*8: with Replacement of residues 145 to 151 by IMLCQDC
  RB1 D156Mfs*19: with Replacement of residues 156 to 173 by MYCLHSSANWKGHVNLYI
  RB1 D156Vfs*19: with Replacement of residues 156 to 173 by VYCLHSSANWKGHVNLYI
  RB1 D224Afs*40: with Replacement of residues 224 to 262 by AILLNSHLPCCSKNHIKQLLYPLMVHLEHPGEVRTGVHG
  RB1 D32Tfs*33: with Replacement of residues 32 to 63 by TQSRTAARRTCLSSGLSLKKQKNLILLHYVRN
  RB1 D340Yfs*5: with Replacement of residues 340 to 343 by YRQF
  RB1 D346Rfs*4: with Replacement of residues 346 to 348 by RQF
  RB1 D346Vfs*17: with Replacement of residues 346 to 361 by VLKHREHHEKVTLMKR
  RB1 D479Efs*16: with Replacement of residues 479 to 493 by ETFFICLYWRALLRL
  RB1 D479Vfs*14: with Replacement of residues 479 to 491 by VFICLYWRALLRL
  RB1 D571Lfs*41: with Replacement of residues 571 to 610 by LILLNNQRTEKDQLITLNLLVLLIFLSRIITLQQICIFLL
  RB1 D584Nfs*2: with Replacement of residues 584 to 584 by N
  RB1 D697Qfs*23: with Replacement of residues 697 to 718 by QAFGPNYDVFHVWHMQSEEYRP
  RB1 D856Efs*17: with Replacement of residues 856 to 871 by EDRCLRGVGPCAQKKC
  RB1 E112Dfs*6: with Replacement of residues 112 to 116 by DVHFY
  RB1 E125Kfs*11: with Replacement of residues 125 to 134 by KSVSINSLTY
  RB1 E137Rfs*3: with Replacement of residues 137 to 138 by RN
  RB1 E209Vfs*3: with Replacement of residues 209 to 210 by VR
  RB1 E287Rfs*2: with Replacement of residues 287 to 287 by R
  RB1 E323Kfs*9: with Replacement of residues 323 to 330 by KFILKIKI
  RB1 E413Kfs*4: with Replacement of residues 413 to 415 by KVY
  RB1 E492Lfs*4: with Replacement of residues 492 to 494 by LRL
  RB1 E677Dfs*19: with Replacement of residues 677 to 694 by DISSGPFSSTPCRMSMNS
  RB1 E693Nfs*3: with Replacement of residues 693 to 694 by NS
  RB1 E72Vfs*34: with Replacement of residues 72 to 104 by VNLGESFICGWSIGRLYSKEKGTVGNLYLYCSS
  RB1 E747Gfs*3: with Replacement of residues 747 to 748 by GV
  RB1 E748Dfs*6: with Replacement of residues 748 to 752 by DMILL
  RB1 E837Dfs*12: with Replacement of residues 837 to 847 by DHSGLLRSSRK
  RB1 E97Gfs*13: with Replacement of residues 97 to 108 by GTVGNLYLYCSS
  RB1 E97Nfs*14: with Replacement of residues 97 to 109 by NCGESVSLLQQLT
  RB1 F104Lfs*7: with Replacement of residues 104 to 109 by LLQQLT
  RB1 F299Lfs*4: with Replacement of residues 299 to 301 by LDL
  RB1 F482Sfs*10: with Replacement of residues 482 to 490 by SYVFIGVRS
  RB1 F514Pfs*8: with Replacement of residues 514 to 520 by PMDSECA
  RB1 F650Lfs*5: with Replacement of residues 650 to 653 by LCIG
  RB1 G100Efs*11: with Replacement of residues 100 to 109 by ESVSLLQQLT
  RB1 G310Dfs*22: with Replacement of residues 310 to 330 by DFQRLKIFLNDTKKFILKIKI
  RB1 G442Dfs*15: with Replacement of residues 442 to 455
  RB1 G449Efs*8: with Replacement of residues 449 to 455 by EFACITE
  RB1 G540Afs*3: with Replacement of residues 540 to 541 by AT
  RB1 G617Rfs*36: with Replacement of residues 617 to 651 by RFNYACKFYCKCRDTSNLSLPDPEAIEIYLSFTVL
  RB1 H281Qfs*6: with Replacement of residues 281 to 285 by QLNVI
  RB1 H281Sfs*2: with Replacement of residues 281 to 281 by S
  RB1 H483Ifs*12: with Replacement of residues 483 to 493 by ICLYWRALLRL
  RB1 H483Sfs*10: with Replacement of residues 483 to 491 by SYVFIGVRS
  RB1 H483Yfs*9: with Replacement of residues 483 to 490 by YVFIGVRS
  RB1 I124Rfs*6: with Replacement of residues 124 to 128 by RNQCP
  RB1 I324Mfs*17: with Replacement of residues 324 to 339 by MQDYFWIMIKLFRLIL
  RB1 I415Nfs*13: with Replacement of residues 415 to 426 by NTEKSEGYRIHL
  RB1 I532Nfs*57: with Replacement of residues 532 to 587 by NIESWNPLHGSQIHLYLILLNNQRTEKDQLITLNLLVLLIFLSRIITLQQICIFLL
  RB1 I66Dfs*44: with Replacement of residues 66 to 108 by DTRSCQRESLVNLGESFICGWSIGRLYSKEKGTVGNLYLYCSS
  RB1 I66Yfs*11: with Replacement of residues 66 to 75 by YQIMSERELG
  RB1 I723Nfs*28: with Replacement of residues 723 to 749 by NHCNSIQGSSSCCSGDIQTCFDQRRGV
  RB1 I768Cfs*23: with Replacement of residues 768 to 789 by CFHQAPYLVTNTSHSSKPLQVS
  RB1 I799Ffs*11: with Replacement of residues 799 to 808 by FLEGTSIFHP
  RB1 I806Lfs*10: with Replacement of residues 806 to 814 by LYFTPEESI
  RB1 K143Mfs*19: with Replacement of residues 143 to 160 by MYCLHSSANWKGHVNLYI
  RB1 K417Wfs*23: with Replacement of residues 417 to 438 by WDRVVSKLDHSDTNLEFACITE
  RB1 K524Rfs*28: with Replacement of residues 524 to 550 by RFLQSDRKFYQSRRQLDKRNDKTFRTM
  RB1 K537Nfs*14: with Replacement of residues 537 to 549 by NGIPCMALRFTFI
  RB1 K548Nfs*3: with Replacement of residues 548 to 549 by NI
  RB1 K577Rfs*34: with Replacement of residues 577 to 609 by RTEKDQLITLNLLVLLIFLSRIITLQQICIFLL
  RB1 K63Rfs*38: with Replacement of residues 63 to 99 by RESLVNLGESFICGWSIGRLYSKEKGTVGNLYLYCSS
  RB1 K740Tfs*10: with Replacement of residues 740 to 748 by TCFDQRRGV
  RB1 K844Sfs*5: with Replacement of residues 844 to 847 by SSRK
  RB1 L135Tfs*5: with Replacement of residues 135 to 138 by TKRN
  RB1 L158Mfs*19: with Replacement of residues 158 to 175 by MYCLHSSANWKGHVNLYI
  RB1 L199Ffs*4: with Replacement of residues 199 to 201 by FIS
  RB1 L199Yfs*2: with Replacement of residues 199 to 199 by Y
  RB1 L277Pfs*9: with Replacement of residues 277 to 284 by PVKNMNVI
  RB1 L337Wfs*12: with Replacement of residues 337 to 347 by WIMIKLFRLIL
  RB1 L343Sfs*3: with Replacement of residues 343 to 344 by SD
  RB1 L389Ffs*3: with Replacement of residues 389 to 390 by FK
  RB1 L44Rfs*4: with Replacement of residues 44 to 46 by RQA
  RB1 L477Mfs*17: with Replacement of residues 477 to 492 by MTTFFICLYWRALLRL
  RB1 L486Ifs*6: with Replacement of residues 486 to 490 by IGVRS
  RB1 L542Kfs*11: with Replacement of residues 542 to 551 by KRNDKTFRTM
  RB1 L564Sfs*47: with Replacement of residues 564 to 609 by SQIHLYLILLNNQRTEKDQLITLNLLVLLIFLSRIITLQQICIFLL
  RB1 L647Ffs*5: with Replacement of residues 647 to 650 by FTVL
  RB1 L649Ffs*11: with Replacement of residues 649 to 658 by FHCFIKKCIG
  RB1 L670Cfs*7: with Replacement of residues 670 to 675 by CLSTQN
  RB1 L676Ffs*16: with Replacement of residues 676 to 690 by FGPFSSTPCRMSMNS
  RB1 L769Cfs*41: with Replacement of residues 769 to 808 by CSMLPPGPLPCHQYLTFLEALTSFLVHPYGFLEGTSIFHP
  RB1 L797Ffs*14: with Replacement of residues 797 to 809 by FYGFLEGTSIFHP
  RB1 L797Ffs*18: with Replacement of residues 797 to 813 by FTDSWREHLYFTPEESI
  RB1 L809Rfs*17: with Replacement of residues 809 to 824 by RRVHIKFQKVCQHQQK
  RB1 L832Ffs*5: with Replacement of residues 832 to 835 by FINW
  RB1 M148Hfs*9: with Replacement of residues 148 to 155 by HVKTVEEV
  RB1 M148Ifs*8: with Replacement of residues 148 to 154 by IKTVEEV
  RB1 M148Vfs*8: with Replacement of residues 148 to 154 by VKTVEEV
  RB1 M386Ifs*11: with Replacement of residues 386 to 395 by IQQVINLQKI
  RB1 M460Ifs*3: with Replacement of residues 460 to 461 by IA
  RB1 M484Vfs*8: with Replacement of residues 484 to 490 by VFIGVRS
  RB1 M695Rfs*10: with Replacement of residues 695 to 703 by RETGIWTKL
  RB1 M761Nfs*21: with Replacement of residues 761 to 780 by NQAPYLVTNTSHSSKPLQVS
  RB1 M825Ifs*13: with Replacement of residues 825 to 836 by IDSKIKNLSINW
  RB1 N123Tfs*2: with Replacement of residues 123 to 123 by T
  RB1 N133Tfs*3: with Replacement of residues 133 to 134 by TY
  RB1 N186Ifs*6: with Replacement of residues 186 to 190 by ILHWC
  RB1 N258Efs*11: with Replacement of residues 258 to 267 by ECTDSKTTRK
  RB1 N290Kfs*20: with Replacement of residues 290 to 308 by KCLFQKFYTFYEFSWTCNI
  RB1 N328Ifs*4: with Replacement of residues 328 to 330 by IKI
  RB1 N406Kfs*4: with Replacement of residues 406 to 408 by KVY
  RB1 N472Ifs*6: with Replacement of residues 472 to 476 by ILANF
  RB1 N480Kfs*13: with Replacement of residues 480 to 491 by KHFSYVFIGVRS
  RB1 N522Ifs*2: with Replacement of residues 522 to 522 by I
  RB1 N593Sfs*5: with Replacement of residues 593 to 596 by SSPE
  RB1 N593Tfs*11: with Replacement of residues 593 to 602 by TLQQICIFLL
  RB1 N623Qfs*15: with Replacement of residues 623 to 636 by QRHKQPQPSRPRSH
  RB1 N627Mfs*16: with Replacement of residues 627 to 641 by MQRHKQPQPSRPRSH
  RB1 N803Tfs*7: with Replacement of residues 803 to 808 by TSIFHP
  RB1 P232Rfs*4: with Replacement of residues 232 to 234 by RTI
  RB1 P250Afs*16: with Replacement of residues 250 to 264 by ARSEQECTDSKTTRK
  RB1 P250Sfs*20: with Replacement of residues 250 to 268 by SNTQARSEQECTDSKTTRK
  RB1 P253Gfs*5: with Replacement of residues 253 to 256 by GVHG
  RB1 P28Lfs*37: with Replacement of residues 28 to 63 by LLRRTQSRTAARRTCLSSGLSLKKQKNLILLHYVRN
  RB1 P370Lfs*10: with Replacement of residues 370 to 378 by LHTLQLGLL
  RB1 P39Rfs*26: with Replacement of residues 39 to 63 by RRTCLSSGLSLKKQKNLILLHYVRN
  RB1 P39Sfs*10: with Replacement of residues 39 to 47 by SGGPASRQA
  RB1 P595Lfs*16: with Replacement of residues 595 to 609 by LSRIITLQQICIFLL
  RB1 P609Cfs*43: with Replacement of residues 609 to 650 by CKISKEKRFNYACKFYCKCRDTSNLSLPDPEAIEIYLSFTVL
  RB1 P641Afs*12: with Replacement of residues 641 to 651 by AIEIYLSFTVL
  RB1 P732Lfs*12: with Replacement of residues 732 to 742 by LMLFRRHSNVF
  RB1 P777Lfs*33: with Replacement of residues 777 to 808 by LPCHQYLTFLEALTSFLVHPYGFLEGTSIFHP
  RB1 P808Kfs*12: with Replacement of residues 808 to 818 by KFQKVCQHQQK
  RB1 P822Qfs*4: with Replacement of residues 822 to 824 by QQK
  RB1 Q207Tfs*5: with Replacement of residues 207 to 210 by TNGR
  RB1 Q266Hfs*2: with Replacement of residues 266 to 266 by H
  RB1 Q383Nfs*3: with Replacement of residues 383 to 384 by NN
  RB1 Q384Tfs*11: with Replacement of residues 383 to 394 by TINDDFKFSK
  RB1 Q395Pfs*11: with Replacement of residues 395 to 404 by PTFRKSDFLF
  RB1 R150Kfs*7: with Replacement of residues 150 to 155 by KTVEEV
  RB1 R320Dfs*12: with Replacement of residues 320 to 330 by DTKKFILKIKI
  RB1 R418Sfs*9: with Replacement of residues 418 to 425 by SEGYRIHL
  RB1 R579Qfs*29: with Replacement of residues 579 to 606 by QLITLNLLVLLIFLSRIITLQQICIFLL
  RB1 R611Lfs*43: with Replacement of residues 611 to 652 by LKISKEKRFNYACKFYCKCRDTSNLSLPDPEAIEIYLSFTVL
  RB1 R698Afs*22: with Replacement of residues 698 to 718 by AFGPNYDVFHVWHMQSEEYRP
  RB1 R71Efs*39: with Replacement of residues 71 to 108 by ERESLVNLGESFICGWSIGRLYSKEKGTVGNLYLYCSS
  RB1 R73Sfs*36: with Replacement of residues 73 to 108 by SLVNLGESFICGWSIGRLYSKEKGTVGNLYLYCSS
  RB1 R775Gfs*35: with Replacement of residues 775 to 808 by GPLPCHQYLTFLEALTSFLVHPYGFLEGTSIFHP
  RB1 R798Qfs*4: with Replacement of residues 798 to 800 by QVS
  RB1 R798Tfs*17: with Replacement of residues 798 to 813 by TDSWREHLYFTPEESI
  RB1 R7Efs*58: with Replacement of residues 7 to 63 by EKRPPPPPLPPRNPRHRRRRPLLRRTQSRTAARRTCLSSGLSLKKQKNLILLHYVRN
  RB1 R828Kfs*10: with Replacement of residues 828 to 836 by KIKNLSINW
  RB1 S182Ifs*3: with Replacement of residues 182 to 183 by IY
  RB1 S182Yfs*2: with Replacement of residues 182 to 182 by Y
  RB1 S194Ffs*7: with Replacement of residues 194 to 199 by FGSHFY
  RB1 S249Ffs*22: with Replacement of residues 249 to 269 by FTSNTQARSEQECTDSKTTRK
  RB1 S318Nfs*13: with Replacement of residues 318 to 329 by NDTKKFILKIKI
  RB1 S360Pfs*2: with Replacement of residues 360 to 360 by P
  RB1 S414Kfs*14: with Replacement of residues 414 to 426 by KYTEKSEGYRIHL
  RB1 S576Rfs*34: with Replacement of residues 576 to 608 by RTEKDQLITLNLLVLLIFLSRIITLQQICIFLL
  RB1 S588Ffs*6: with Replacement of residues 588 to 592 by FCLSS
  RB1 S648Tfs*4: with Replacement of residues 648 to 650 by TVL
  RB1 S816Qfs*10: with Replacement of residues 816 to 824 by QKVCQHQQK
  RB1 T116Lfs*8: with Replacement of residues 116 to 122 by LLSYRKT
  RB1 T140Nfs*6: with Replacement of residues 140 to 144 by NQYQS
  RB1 T497Hfs*22: with Replacement of residues 497 to 517 by HIAEVHLRILILEQICLSHGF
  RB1 T502Nfs*17: with Replacement of residues 502 to 517 by NLRILILEQICLSHGF
  RB1 T58Yfs*52: with Replacement of residues 58 to 108 by YCIMSEIKDTRSCQRESLVNLGESFICGWSIGRLYSKEKGTVGNLYLYCSS
  RB1 T664Nfs*4: with Replacement of residues 664 to 666 by NTL
  RB1 T726Nfs*25: with Replacement of residues 726 to 749 by NSIQGSSSCCSGDIQTCFDQRRGV
  RB1 T77Lfs*34: with Replacement of residues 77 to 109 by LGRKFHLWMEYWEVIFKRKRNCGESVSLLQQLT
  RB1 T9Rfs*56: with Replacement of residues 9 to 63 by RPPPPPLPPRNPRHRRRRPLLRRTQSRTAARRTCLSSGLSLKKQKNLILLHYVRN
  RB1 V291Ifs*9: with Replacement of residues 291 to 298 by ISKILYLL
  RB1 V450Sfs*13: with Replacement of residues 450 to 461 by SSLVLPSNGIHA
  RB1 V654Cfs*4: with Replacement of residues 654 to 656 by CIG
  RB1 V654Sfs*14: with Replacement of residues 654 to 666 by SVSASLSPAKYTL
  RB1 V754Sfs*4: with Replacement of residues 754 to 756 by SIL
  RB1 W99Lfs*11: with Replacement of residues 99 to 108 by LGNLYLYCSS
  RB1 W99Yfs*5: with Replacement of residues 99 to 102 by YCSS
  RB1 Y173Ffs*11: with Replacement of residues 173 to 183 by FDTTQQFDIY
  RB1 Y239Lfs*25: with Replacement of residues 239 to 262 by LKQLLYPLMVHLEHPGEVRTGVHG
  RB1 Y529Lfs*26: with Replacement of residues 529 to 553 by LQSDRKFYQSRRQLDKRNDKTFRTM
  RB1 Y529Tfs*3: with Replacement of residues 529 to 530 by TK
  RB1 Y606Lfs*47: with Replacement of residues 606 to 651 by LSFSCKISKEKRFNYACKFYCKCRDTSNLSLPDPEAIEIYLSFTVL
  RB1 Y651Ifs*7: with Replacement of residues 651 to 656 by IKKCIG
  RB1 Y655Ifs*3: with Replacement of residues 655 to 656 by IG
  RB1 Y655Lfs*13: with Replacement of residues 655 to 666 by LSASLSPAKYTL
  RB1 Y655Lfs*4: with Replacement of residues 655 to 657 by LIG
  RB1 Y659Ifs*4: with Replacement of residues 659 to 661 by ISG
  RB1 Y771Cfs*23: with Replacement of residues 771 to 792 by CFHQAPYLVTNTSHSSKPLQVS
  RB1 Y771Lfs*24: with Replacement of residues 771 to 792 by LCFHQAPYLVTNTSHSSKPLQVS
  RB1 Y813Kfs*12: with Replacement of residues 813 to 823 by KFQKVCQHQQK
  RB1 Y813Qfs*10: with Replacement of residues 813 to 821
  RB1 R7Pfs*24: with Replacement of residues 7 to 29 by PKNGRHRRRCRRGTPGTAAAAPS
PMID: 9326321, 8336704, 18509746

Genes (1): RB1